Relations of Homo sapiens LYN in Comparative Toxicogenomics Database, through Pathway Commons
Pathway Commons computed the links between genes from records about chemicals. Many just mean that two genes share a chemical or a treatment in the cited papers.

LYN has its expression controlled by NOG [PMID 27188386].
LYN has its state changed by ABL1 [PMID 15039284]; CAT [PMID 14572611].
LYN is affected by (+)-catechin [PMID 15465739]; (R,R,R)-alpha-tocopherol [PMID 14572611]; 17beta-estradiol [PMID 19619570, 21185374]; 2,3,7,8-tetrachlorodibenzodioxine [PMID 19619570, 20106945, 21215274, 21632981]; 4,4'-sulfonyldiphenol [PMID 31601247]; 4-hydroxynon-2-enal [PMID 12419474, 19191707]; Arsenic [PMID 32525701]; Bafetinib [PMID 31672514]; Copper [PMID 30911355]; Dasatinib [PMID 17020995, 17114238, 18550857]; FR900359 [PMID 37730182]; Honokiol [PMID 25980585]; L-ascorbic acid [PMID 14572611]; N(alpha)-methyl-L-tryptophan [PMID 31054353]; N-formyl-L-methionyl-L-leucyl-L-phenylalanine [PMID 25980585]; PP2 [PMID 14572611, 15175350, 25980585]; Resveratrol [PMID 23557933]; S-(1,2-dichlorovinyl)-L-cysteine [PMID 35811015]; Vitamin E [PMID 19244175]; acetylsalicylic acid [PMID 15928584]; all-trans-retinoic acid [PMID 12875902, 15498508, 21934132, 33167477]; alvocidib [PMID 15039284]; aripiprazole [PMID 31476115]; aristolochic acid A [PMID 33212167]; benzamide [PMID 17376680].
LYN is affected by benzene [PMID 16188089]; benzo[a]pyrene [PMID 27901495]; benzo[a]pyrene diol epoxide I [PMID 19150397, 20018196]; bis(2-ethylhexyl) phthalate [PMID 31163220]; bisphenol F [PMID 31601247]; bortezomib [PMID 15039284]; butan-1-ol [PMID 29432896]; calcitriol [PMID 12875902]; chelator [PMID 30911355]; cisplatin [PMID 21603599]; copper(II) sulfate [PMID 19549813]; coumestrol [PMID 19167446]; cytarabine [PMID 21198554]; dexamethasone [PMID 12732289]; diazinon [PMID 22964155]; diethylstilbestrol [PMID 15766595]; dorsomorphin [PMID 27188386]; doxorubicin [PMID 29803840]; entinostat [PMID 26272509, 27188386]; fulvestrant [PMID 31601247]; glutathione [PMID 14572611]; imatinib methanesulfonate [PMID 15604220]; indometacin [PMID 16984733]; isotretinoin [PMID 20436886]; ivermectin [PMID 32959892].
LYN is affected by lipopolysaccharide [PMID 35811015]; manganese(II) chloride [PMID 27913844]; masitinib [PMID 19789626]; methyl methanesulfonate [PMID 23649840]; methylmercury chloride [PMID 23179753, 26272509, 27188386, 28001369]; mycophenolic acid [PMID 15604220]; nickel atom [PMID 24768652, 25583101]; nickel sulfate [PMID 22714537]; ozone [PMID 31476115]; panobinostat [PMID 26272509, 27188386]; paracetamol [PMID 26690555]; phenylmercury acetate [PMID 26272509, 27188386]; polycyclic arene [PMID 30753342]; ponatinib [PMID 19878872]; potassium chromate [PMID 22714537]; potassium dichromate [PMID 14572611]; quercetin [PMID 21632981, 31672514]; raloxifene hydrochloride [PMID 21185374]; silicon dioxide [PMID 25351596]; sodium dodecyl sulfate [PMID 31734321]; tamibarotene [PMID 15498508]; taurine [PMID 16579726]; temozolomide [PMID 31758290]; tert-butyl hydroperoxide [PMID 12419474]; trichostatin A [PMID 24935251, 26272509, 27188386].
LYN is affected by triptonide [PMID 28666825, 33045310]; tunicamycin [PMID 22378314]; urethane [PMID 28818685]; valproic acid [PMID 23179753, 24383497, 24935251, 25979313, 26272509, 27188386 and 1 more]; vorinostat [PMID 26272509, 27188386]; zoledronic acid [PMID 24714768].